candesartan cilexetil
Homo sapiens, Comparative Toxicogenomics Database, MeSH C077793

Candesartan cilexetil results in decreased activity of protein:
- AGT (PMID 15361886)
- CYP2C8 (PMID 15601807)

Interactions in context:
- candesartan cilexetil inhibits the reaction [AGT protein results in increased expression of ICAM1 mRNA] (PMID 10517737)
- candesartan cilexetil inhibits the reaction [AGT protein results in increased secretion of ICAM1 protein] (PMID 10517737)
- candesartan cilexetil inhibits the reaction [SLC22A9 protein results in increased uptake of estrone sulfate] (PMID 17132213)

Effects on cell and tissue processes:
- candesartan cilexetil results in decreased regulation of blood pressure, in Cardiovascular System (PMID 12361194, 15361886, 16802178)
